Ligand: DIP-gamma
Organism: Drosophila melanogaster

Receptors in cell-cell communication lists:
1. dpr11: listed by FlyPhoneDB2; other; high rank; annotation
2. dpr15: listed by FlyPhoneDB2; other; high rank; annotation
3. dpr16: listed by FlyPhoneDB2; other; high rank; annotation
4. dpr17: listed by FlyPhoneDB2; other; high rank; annotation